Questin oxidase (gene TPCI, UniProt Q4WQY9, HMDBP12607); also called Trypacidin synthesis protein K

Organism: Aspergillus fumigatus Af293
EC: 1.13.11.96
Specific function: Questin oxidase; part of the gene cluster that mediates the biosynthesis of trypacidin, a mycotoxin with antiprotozoal activity and that plays a role in the infection process (PubMed:26278536, PubMed:26242966). The pathway begins with the synthesis of atrochrysone thioester by the polyketide synthase (PKS) tpcC (PubMed:26242966). The atrochrysone carboxyl ACP thioesterase tpcB then breaks the thioester bond and releases the atrochrysone carboxylic acid from tpcC (PubMed:26242966). The decarboxylase tpcK converts atrochrysone carboxylic acid to atrochrysone which is further reduced into emodin anthrone (PubMed:26242966). The next step is performed by the emodin anthrone oxygenase tpcL that catalyzes the oxidation of emodinanthrone to emodin (PubMed:26242966). Emodin O-methyltransferase encoded by tpcA catalyzes methylation of the 8-hydroxy group of emodin to form questin (PubMed:26242966). Ring cleavage of questin by questin oxidase tpcI leads to desmethylsulochrin via several intermediates including questin epoxide (By similarity). Another methylation step catalyzed by tpcM leads to the formation of sulochrin which is further converted to monomethylsulfochrin by tpcH. Finally, the tpcJ catalyzes the conversion of monomethylsulfochrin to trypacidin (PubMed:26242966). Trypacidin is toxic for human pulmonary and bronchial epithelial cells by initiating the intracellular formation of nitric oxide (NO) and hydrogen peroxide (H(2)O(2)), thus triggering host necrotic cell death (PubMed:22319557). The trypacidin pathway is also able to produce endocrocin via a distinct route from the endocrocin Enc pathway (PubMed:26242966).
Domains: Questin_oxidase (PF14027)

Associated metabolites
Anthrone

Gene Ontology
Biological process: secondary metabolite biosynthetic process
Molecular function: oxidoreductase activity

References
PMID 16372009, PMID 22319557, PMID 26278536, PMID 26242966